Galactose degradation
KEGG network element N00847, Homo sapiens
Type: Reference

[Definition]
Gal -- GALM >> GALK1 >> GALT >> GALE -> UDP-Glc

[Steps]
1. Gal (D-Galactose) is converted or moved to UDP-Glc (UDP-glucose) by GALM, then GALK1, then GALT, then GALE.

[Metabolites]
- D-Galactose (C00124)
- UDP-glucose (C00029)

[Genes]
- GALM; galactose mutarotase (GeneID 130589)
- GALK1; galactokinase 1 (GeneID 2584)
- GALT; galactose-1-phosphate uridylyltransferase (GeneID 2592)
- GALE; UDP-galactose-4-epimerase (GeneID 2582)

[Network maps]
- Galactose degradation (nt06023)

[Pathways]
- Galactose metabolism (hsa00052)
